Organism: Pseudomonas aeruginosa PAO1
Location: Cytoplasmic
Specific function: ATP binding, ATPase activity

Gene Ontology:
Function: ATP binding; ATPase activity

Protein: conserved hypothetical protein (PA2875)